HMF1 (SGD:S000000859)
GO-CAM causal activity model. Organism: Saccharomyces cerevisiae S288C.

Annotated activities:
- HMF1 has no recorded biological process [no data found: GO_REF:0000015]
- HMF1 has no recorded molecular function [no data found: GO_REF:0000015]
Other statements:
- HMF1 (located in cytoplasm) [direct assay: PMID 11442631]
- HMF1 (located in cytosol) [direct assay: PMID 11003673]
- HMF1 (located in mitochondrial intermembrane space) [direct assay: PMID 22984289]
- HMF1 (located in nucleus) [direct assay: PMID 11442631]